MNXR136386: phthiocerol precursor synthesis

Reaction: 2 malonyl-CoA + 2 (S)-methylmalonyl-CoA + 10 NADPH + eicosanoyl-ACP = 2 CO2 + Phthiocerol precursor bound ACP + 10 NADP(+) + 4 CoA + 5 H2O
Not balanced or not checked.
Compounds:
- malonyl-CoA (MNXM1106093; chebi:57384), C24H33N7O19P3S, charge -5, SMILES CC(C)(COP(=O)([O-])OP(=O)([O-])OC[C@H]1O[C@@H](N2C=NC3=C2N=CN=C3N)[C@H](O)[C@@H]1OP(=O)([O-])[O-])[C@@H](O)C(=O)NCCC(=O)NCCSC(=O)CC(=O)[O-]
- (S)-methylmalonyl-CoA (MNXM1107904; chebi:57327), C25H35N7O19P3S, charge -5, SMILES C[C@@H](C(=O)[O-])C(=O)SCCNC(=O)CCNC(=O)[C@H](O)C(C)(C)COP(=O)([O-])OP(=O)([O-])OC[C@H]1O[C@@H](N2C=NC3=C2N=CN=C3N)[C@H](O)[C@@H]1OP(=O)([O-])[O-]
- NADPH (MNXM738702; chebi:57783), C21H26N7O17P3, charge -4, SMILES NC(=O)C1=CN([C@@H]2O[C@H](COP(=O)([O-])OP(=O)([O-])OC[C@H]3O[C@@H](N4C=NC5=C4N=CN=C5N)[C@H](OP(=O)([O-])[O-])[C@@H]3O)[C@@H](O)[C@H]2O)C=CC1
- eicosanoyl-ACP (MNXM96035; seedM:cpd15930)
- CO2 (MNXM13; chebi:16526), CO2, charge 0, SMILES O=C=O
- Phthiocerol precursor bound ACP (MNXM5899; biggM:prephthACP)
- NADP(+) (MNXM5; chebi:58349), C21H25N7O17P3, charge -3, SMILES NC(=O)C1=CC=C[N+]([C@@H]2O[C@H](COP(=O)([O-])OP(=O)([O-])OC[C@H]3O[C@@H](N4C=NC5=C4N=CN=C5N)[C@H](OP(=O)([O-])[O-])[C@@H]3O)[C@@H](O)[C@H]2O)=C1
- CoA (MNXM727276; chebi:57287), C21H32N7O16P3S, charge -4, SMILES CC(C)(COP(=O)([O-])OP(=O)([O-])OC[C@H]1O[C@@H](N2C=NC3=C2N=CN=C3N)[C@H](O)[C@@H]1OP(=O)([O-])[O-])[C@@H](O)C(=O)NCCC(=O)NCCS
- H2O (WATER; mnx:WATER), H2O, charge 0, SMILES [H]O[H]

The same reaction in each source database:
- ModelSEED rxn10723 (phthiocerol precursor synthesis; PREPTHS): 10 NADPH + 14 H+ + 2 Malonyl-CoA + 2 D-methylmalonyl-CoA + eicosanoyl-ACP = 5 H2O + 10 NADP + 4 CoA + 2 CO2 + phthiocerol precursor bound ACP
